Text mining of the figure suggests these Homo sapiens genes: MFN1, MFN2, VDAC1, FIS1, VAPB, PML, NLRP3, PTEN
Text mining of the figure suggests these Mus musculus genes: Mfn1, Mfn2, Vdac1, Fis1, Vapb, Pml, Nlrp3, Pten

Caption: ER-mitochondrion tethering. In mammalian cells, four types of molecular bridges for ER-mitochondrion tethering have been identified. ER-resident MFN2 interacts with mitochondrial MFN1 and MFN2. The ER calcium channel IP3R associates with the mitochondrial calcium channel VDAC1 through GRP75. The ER protein Bap31 connects with the mitochondrial protein Fis1. The ER protein VAPB interacts with the mitochondrial protein PTPIP51. Indicated MAM-resident proteins and complexes regulate various signaling pathway from MAM as described in figure.
Paper: Stress Responses from the Endoplasmic Reticulum in Cancer. Hironori Kato, et al. Front Oncol. 2015;5:93. PMC4403295, F2
Pathway figure: ER-mitochondrion tethering
